Organism: Homo sapiens

Complexes listed under this subunit:
[this subunit], INTS8, INTS15 [PDB; PDB:9ep4]
[this subunit], INTS8, INTS15, INTS10 [PDB; PDB:9eof]

Subunit: INTS5